Regulated entity: Chaperone-mediated autophagy
Type: phenotype
Organism: Homo sapiens
Identifier: SIGNOR-PH118

Curated causal relations that act on it:
1. HSPA8 (Heat shock cognate 71 kDa protein) up-regulates the activity of Chaperone-mediated autophagy (phenotype) (indirect).
  Evidence (PMID 2799391; in vitro): A 73-kilodalton (kD) intracellular protein was found to bind to peptide regions that target intracellular proteins for lysosomal degradation in response to serum withdrawal. This protein cross-reacted with a monoclonal antibody raised to a member of the 70-kD heat shock protein (hsp70) family, and sequences of two internal peptides of the 73-kD protein confirm that it is a member of this family.
2. LAMP2 (Lysosome-associated membrane glycoprotein 2) up-regulates the activity of Chaperone-mediated autophagy (phenotype) (indirect).
  Evidence (PMID 8662539; Cricetulus griseus, ovary cell line): Here, the lysosomal membrane glycoprotein LGP96 was identified as a receptor for the selective import and degradation of proteins within lysosomes. Specific substrates of this proteolytic pathway bound to the cytosolic tail of a 96-kilodalton lysosomal membrane protein in two different binding assays.